# AT2G20400 regulon

Organism: Arabidopsis thaliana
Source: AGRIS AtRegNet

Activated targets (1):
- PLA2-GAMMA (AT4G29460), Phospholipase A2 family protein: direct, PMID 26872838

Regulator gene: myb-like HTH transcriptional regulator family protein
